# hsa-miR-4425

Organism: Mus musculus
Source: miRTarBase
Content: experimentally tested microRNA to target interactions; genes are those of the organism named

Weak evidence from HITS-CLIP聽, PMID 24038734 (1):
Dnajc6
